AP1M1: pathway-derived functional interactions
Reactome functional interaction network. Organism: Homo sapiens.

- AP1M1 acts on [activation] CDH1, CTNNB1.
- AP1M1 is acted on by [catalysis, same complex, shared input] DNM2.
- AP1M1 is functionally linked, without direction, to [same complex, shared input] ARF1, ARRB1, B2M, CD74, CLTA, CLTC, HLA-A, HLA-DPA1, HLA-DPB1, HLA-DQA1, HLA-DQA2, HLA-DQB1, HLA-DQB2, HLA-DRA, HLA-DRB1, HLA-DRB3, HLA-DRB4, HLA-DRB5, PACS1, PIP5K1C, SH3GL2.
- AP1M1 is functionally linked, without direction, to [same complex] AP1B1, AP1G1, AP1S1, AP1S2, AP1S3, CLVS1, CLVS2.
- AP1M1 is functionally linked, without direction, to [shared input] DNAJC6, HSPA8.